gtr1
Schizosaccharomyces pombe, Gene Ontology annotations (PomBase)

Regulator gene: SPBC337.13c, Gtr1/RagA G protein Gtr1

Activated targets (1):
- tor2 (SPBC216.07c), TORC1 serine/threonine protein kinase Tor2: target of protein serine/threonine kinase activator activity, experiment, during or as part of response to amino acid, positive regulation of TORC1 signaling, PMID 22344254; target of protein serine/threonine kinase activator activity, experiment, during or as part of response to amino acid, positive regulation of TORC1 signaling, PMID 29199950
